GALO (cpd25657) in ModelSEED biochemistry

formula C8H16N2O4, charge 0, mass 204.0; SMILES C[C@@H](CO)NC(=O)CC[C@H]([NH3+])C(=O)[O-]; InChIKey JJWXGBABENFUNJ-WDSKDSINSA-N

Synonyms: (2S)-2-azaniumyl-5-{[(2S)-1-hydroxypropan-2-yl]amino}-5-oxopentanoate; N-(gamma-L-glutamyl)-L-alaninol; gamma-L-glutamyl-L-alaninol; gamma-glutamyl-L-alaninol

MetaCyc CPD-9373; ChEBI 85421

Formed in:
- O2 + H+ + GIPA + NADH-P-OR-NOP <=> H2O + GALO + NAD-P-OR-NOP (rxn25246)
- NADPH + O2 + H+ + GIPA => H2O + NADP + GALO (rxn37378)
- NADH + O2 + H+ + GIPA => H2O + NAD + GALO (rxn37379)
Consumed in:
- H2O + GALO <=> L-Glutamate + L-2-aminopropan-1-ol (rxn25249)